Pathway figure: Proposed biosynthetic pathways towards diaporthin (8), diaporthinic acid (9), and diaporthinol (10), all originating from the dia BGC in T
Paper: In Vivo Characterization of the dia Biosynthetic Gene Cluster Reveals Diaporthinic Acid as Its Main Product. Isabella Burger, et al. J Fungi (Basel). 2026 Jun;12(6). PMC13301986, F4
Possible Homo sapiens genes, matched automatically to the figure's text: DIAPH2, DIAPH3, CYB5R3, DIAPH1, DIPK2A, NQO1

Caption: Proposed biosynthetic pathways towards diaporthin (8), diaporthinic acid (9), and diaporthinol (10), all originating from the dia BGC in T. reesei. Compounds determined by NMR in this study are underlined. The rest of the compounds were attributed by matching masses and high matching values of detected and in silico predicted MS2 fragments (Table 3). The biosynthetic pathway suggested for A. oryzae by Liu et al. [6] is indicated by the yellow background (refer also to Figure 1B). Please note that (11) corresponds to 6-methyl-citreoisocoumarin and (1) to (3) in Figure 1B due to the unique ability of A. oryzae AoiQ to catalyze the O-8 methylation in addition to the O-6 methylation [6]. Dashed arrows indicate a supposed interconversion reaction between (9) to (10)
